Enzyme: 23S rRNA (adenosine1067-2'-O)-methyltransferase
EC 2.1.1.230
Class: Transferases > Transferring one-carbon groups > Methyltransferases
Systematic name: S-adenosyl-L-methionine:23S rRNA (adenosine1067-2'-O)-methyltransferase
Also called: 23S rRNA A1067 2'-methyltransferase; thiostrepton-resistance methylase; nosiheptide-resistance methyltransferase

Reaction:
- S-adenosyl-L-methionine + adenosine1067 in 23S rRNA = S-adenosyl-L-homocysteine + 2'-O-methyladenosine1067 in 23S rRNA

Substrates:
- S-adenosyl-L-methionine; adenosine1067 in 23S rRNA

Products:
- S-adenosyl-L-homocysteine; 2'-O-methyladenosine1067 in 23S rRNA

Comment:
- The methylase that is responsible for autoimmunity in the thiostrepton producer Streptomyces azureus, renders ribosomes completely resistant to thiostrepton [2].

Orthologs:
- 23S rRNA (adenosine1067-2'-O)-methyltransferase (nhs, K05926)

History:
- EC 2.1.1.230 created 2011

References:
- Bechthold A and Floss HG. Overexpression of the thiostrepton-resistance gene from Streptomyces azureus in Escherichia coli and characterization of recognition sites of the 23S rRNA A1067  2'-methyltransferase in the guanosine triphosphatase center of 23S ribosomal RNA. Eur J Biochem 224:431-7 (1994) PMID:7925357
- Thompson J et al. Site of action of a ribosomal RNA methylase conferring resistance to thiostrepton. J Biol Chem 257:7915-7 (1982) PMID:6806287
- Thompson J and Cundliffe E. Purification and properties of an RNA methylase produced by Streptomyces azureus and involved in resistance to thiostrepton. J Gen Microbiol 124:291-297 (1981)
- Yang H et al. Crystal structure of the nosiheptide-resistance methyltransferase of Streptomyces actuosus. Biochemistry 49:6440-50 (2010) PMID:20550164
